Pathway figure: IRIDA Phenotype in TMPRSS6 Monoallelic-Affected Patients: Toward a Better Understanding of the Pathophysiology
Paper: IRIDA Phenotype in TMPRSS6 Monoallelic-Affected Patients: Toward a Better Understanding of the Pathophysiology. Vera Hoving, et al. Genes (Basel). 2022 Aug;13(8):1309. PMC9331965, F1
Possible Homo sapiens genes, matched automatically to the figure's text: ERFE, HFE, TF, TFR2, SMAD4, BMP6, ACTB, IL6, JAK2, STAT3
Possible Mus musculus genes, matched automatically to the figure's text: Erfe, Hfe, Tfr2, Smad4, Bmp6, Actb, Il6, Jak2, Stat3

Caption: Schematic view of hepatic hepcidin regulation by BMP/SMAD pathway and proposed potential candidate genes contributing to polygenetic inheritance in monoallelic IRIDA. Expression of hepcidin is regulated via the BMP/SMAD pathway, which is activated by BMP receptors that bind with BMP coreceptor hemojuvelin (HJV), leading to phosphorylation and translocation of the intracellular SMAD proteins to the nucleus. Here they act as transcription factors increasing HAMP mRNA transcription. Hepcidin expression via this pathway is modulated by three main mechanisms: erythropoiesis, inflammation, and iron (stored and circulating). Potential candidate genes in these pathways contributing to polygenetic inheritance are indicated by numbers (1 to 7). It is conceivable that gain of function mutations of positive regulatory factors and loss of function of inhibitors of the BMP/SMAD pathway (e.g., ACVR1 (ALK2)) can lead to an overactivation of the hepcidin response, leading to instability of the BMP pathway and, consequently, to a potential IRIDA phenotype: red clouds, loss of function (LoF); yellow stars, gain of function (GoF). Proposed genes are displayed by number: (1) FKBP1a (FKBP prolyl isomerase 1A) (LoF), (2) TMPRSS6 (transmembrane serine protease 6) (LoF), (3) BMPR1 (bone morphogenetic protein receptor type 1) (GoF), (4) TFR2 (transferrin receptor type 2) (GoF), (5) HFE (homeostatic iron regulator) (GoF), (6) HJV (hemojuvelin) (GoF), and (7) HAMP (hepcidin antimicrobial peptide) (GoF). Act-B, activin B; ERFE, erythroferrone; IL-6, interleukin 6; Fe3+-Tf, transfferin-bound iron; TfR, transferrin receptor; JAK2, Janus kinase 2—inhibiting effect.
